Grin1 (MGI:MGI:95819)
Organism: Mus musculus
Type: Gene Ontology causal activity model

Annotated activities:
- Grin1 has NMDA glutamate receptor activity; occurs in neuron; occurs in spinal cord dorsal horn [PMID 12832526]
- Grin1 has NMDA glutamate receptor activity [PMID 10963597, PMID 1532151]
- Grin1 has NMDA glutamate receptor activity; occurs in cerebellum; occurs in granule cell [PMID 8060614]
- Grin1 has NMDA glutamate receptor activity; occurs in trigeminal nucleus [PMID 8313466]
- Grin1 has NMDA glutamate receptor activity; occurs in hippocampus CA3; occurs in pyramidal neuron [PMID 12040087]
- Grin1 has NMDA glutamate receptor activity; occurs in hippocampus; occurs in pyramidal neuron [PMID 8060614]
- Grin1 has NMDA glutamate receptor activity; occurs in barrel cortex; occurs in neuron [PMID 15745956]
- Grin1 has NMDA glutamate receptor activity; occurs in dentate gyrus; occurs in granule cell [PMID 17313573]
- Grin1 has calcium channel activity [PMID 1374164, PMID 1532151]
- Grin1 has calcium ion binding [PMID 15663482]
- Grin1 has calmodulin binding [PMID 15663482]
- Grin1 acts causally upstream of or within excitatory postsynaptic potential [PMID 14645471]
- Grin1 acts causally upstream of or within regulation of long-term neuronal synaptic plasticity (occurs in dentate gyrus) [PMID 17313573]
- Grin1 acts causally upstream of or within regulation of neuron apoptotic process [PMID 10479699, PMID 16906136]
- Grin1 acts causally upstream of or within learning [PMID 17015831]
- Grin1 acts causally upstream of or within associative learning [PMID 12718863]
- Grin1 acts causally upstream of or within conditioned taste aversion [PMID 16101757]
- Grin1 acts causally upstream of or within regulation of membrane potential (occurs in hippocampus CA1) [PMID 12657691]
- Grin1 acts causally upstream of or within visual learning [PMID 10818139]
- Grin1 acts causally upstream of or within response to amphetamine [PMID 15467708]
- Grin1 acts causally upstream of or within regulation of neuronal synaptic plasticity [PMID 15576450]
- Grin1 acts causally upstream of or within positive regulation of apoptotic process [PMID 17803966]
- Grin1 acts causally upstream of or within intracellular calcium ion homeostasis (occurs in cerebellum; occurs in granule cell) [PMID 8060614]
- Grin1 acts causally upstream of or within regulation of respiratory gaseous exchange [PMID 10777815]
- Grin1 acts causally upstream of or within learning or memory [PMID 17004940]
- Grin1 acts causally upstream of or within prepulse inhibition [PMID 15265649]
- Grin1 acts causally upstream of or within olfactory learning [PMID 10700255]
- Grin1 acts causally upstream of or within regulation of axonogenesis [PMID 15745956]
- Grin1 acts causally upstream of or within chemical synaptic transmission [PMID 10846156]
- Grin1 acts causally upstream of or within regulation of synaptic plasticity [PMID 8980239]
- Grin1 acts causally upstream of or within adult locomotory behavior [PMID 10818139]
- Grin1 acts causally upstream of or within calcium ion transport [PMID 1532151, PMID 15576450]
- Grin1 acts causally upstream of or within positive regulation of transcription by RNA polymerase II (input Pou6f1) [PMID 7907365]
- Grin1 acts causally upstream of or within intracellular calcium ion homeostasis (occurs in hippocampus; occurs in pyramidal neuron) [PMID 8060614]
- Grin1 acts causally upstream of or within sensory perception of pain [PMID 12832526]
- Grin1 acts causally upstream of or within cerebral cortex development (results in development of barrel cortex) [PMID 12657691]
- Grin1 acts causally upstream of or within protein localization to postsynaptic membrane (primary input Grin2b; primary input Grin2a) [PMID 12676993]
- Grin1 acts causally upstream of or within regulation of membrane potential (occurs in hippocampus) [PMID 8060614]
- Grin1 acts causally upstream of or within ionotropic glutamate receptor signaling pathway [PMID 16025111]
- Grin1 acts causally upstream of or within regulation of membrane potential (occurs in cerebellum) [PMID 8060614]
- Grin1 acts causally upstream of or within calcium ion homeostasis [PMID 7907365]
- Grin1 acts causally upstream of or within memory [PMID 10700255]
- Grin1 acts causally upstream of or within negative regulation of neuron apoptotic process (occurs in trigeminal nucleus) [PMID 17077143]
- Grin1 acts causally upstream of or within regulation of membrane potential (occurs in hippocampus CA3) [PMID 12040087]
- Grin1 acts causally upstream of or within startle response [PMID 10818139]
- Grin1 acts causally upstream of or within response to morphine [PMID 18423864]
- Grin1 acts causally upstream of or within regulation of membrane potential [PMID 1532151, PMID 15576450]
- Grin1 acts causally upstream of or within synaptic transmission, glutamatergic (occurs in trigeminal nucleus) [PMID 8313466]
- Grin1 acts causally upstream of or within regulation of long-term neuronal synaptic plasticity (occurs in hippocampus) [PMID 10818139]
- Grin1 acts causally upstream of or within pons maturation (results in maturation of trigeminal nucleus) [PMID 8313466]
- Grin1 acts causally upstream of or within neuromuscular process [PMID 8313466]
- Grin1 acts causally upstream of or within male mating behavior [PMID 10481908]
- Grin1 acts causally upstream of or within regulation of dendrite morphogenesis [PMID 15745956]
- Grin1 acts causally upstream of or within regulation of long-term neuronal synaptic plasticity (occurs in corpus striatum) [PMID 17015831]
- Grin1 acts causally upstream of or within long-term memory [PMID 15003177]
- Grin1 acts causally upstream of or within regulation of membrane potential (occurs in spinal cord dorsal horn) [PMID 12832526]
- Grin1 acts causally upstream of or within monoatomic cation transport [PMID 7531804]
- Grin1 acts causally upstream of or within regulation of membrane potential (occurs in dentate gyrus) [PMID 17313573]
- Grin1 acts causally upstream of or within excitatory postsynaptic potential (occurs in cerebral cortex) [PMID 15003177]
- Grin1 acts causally upstream of or within social behavior [PMID 10481908]
- Grin1 acts causally upstream of or within suckling behavior [PMID 10777815]
- Grin1 acts causally upstream of or within regulation of synapse assembly [PMID 12657691]
- Grin1 acts causally upstream of or within regulation of cell communication [PMID 16299502]
- Grin1 acts causally upstream of or within synaptic transmission, glutamatergic (occurs in barrel cortex) [PMID 10963597]
- Grin1 has monoatomic cation channel activity [PMID 7531804]
- Grin1 has protein binding; input Ephb2 [PMID 11754835]
- Grin1 has protein binding; input Grin2c [PMID 9458051]
- Grin1 has protein binding; input Grin2a [PMID 14645471, PMID 16554481]
- Grin1 has protein binding; input Fbxo2 [PMID 15809437]
- Grin1 has protein binding; input Neto1; occurs in brain [PMID 21734292]
- Grin1 has protein binding; input Myl12a [PMID 18945678]
- Grin1 has protein binding; input Grin2b [PMID 16554481, PMID 8595214]
- Grin1 has protein binding; input Dlg4 [PMID 9458051]
- Grin1 has protein binding; input Eps8 [PMID 17018287]
- Grin1 has protein binding; input Myl7 [PMID 15663482]
- Grin1 has signaling receptor binding; input Ephb2 [PMID 11754835]
Other statements:
- Grin1 (located in cytoplasm) [PMID 12414093]
- Grin1 (located in dendrite) [PMID 23395379]
- Grin1 (located in dendritic spine) [PMID 15663482]
- Grin1 (located in endoplasmic reticulum (part of cerebellum)) [PMID 16814779]
- Grin1 (located in membrane (part of CNS neuron (sensu Vertebrata); part of cerebral cortex)) [PMID 17093100]
- Grin1 (located in membrane) [PMID 10846156]
- Grin1 (located in membrane) [PMID 1532151]
- Grin1 (located in postsynaptic density) [PMID 15317856]
- Grin1 (located in postsynaptic membrane (part of dendritic cell)) [PMID 11754836]
- Grin1 (located in postsynaptic membrane) [PMID 12890763]
- Grin1 (located in synapse (part of hippocampal neuron)) [PMID 15978582]
- Grin1 (located in synapse) [PMID 16710293]
- Grin1 (located in synaptic vesicle) [PMID 10846156]
- Grin1 (part of NMDA selective glutamate receptor complex) [PMID 9003035]